EC 5.2.1.12: zeta-carotene isomerase

Reaction catalysed:
- 9,9',15-tri-cis-zeta-carotene = 9,9'-di-cis-zeta-carotene
Other names: 15-cis-zeta-carotene isomerase
Comments:
- The enzyme catalyzes the cis-trans isomerization of the 15-15' carbon-carbon double bond in 9,15,9'-tricis-zeta-carotene, which is required for biosynthesis of all plant carotenoids.
- Requires heme b.
Class: Isomerases (EC 5.-.-.-) > Cis-trans-isomerases (EC 5.2.-.-) > Cis-trans isomerases (EC 5.2.1.-)
Rhea reactions: 9,9',15-tri-cis-zeta-carotene = 9,9'-di-cis-zeta-carotene (RHEA:30967)

Swiss-Prot proteins (2 in 2 organisms):
- Arabidopsis thaliana (Mouse-ear cress): Z-ISO (Q9SAC0)
- Zea mays (Maize): B4FHU1
